Anthocyanin biosynthesis pathway in plants
Adaptive responses of plants to light stress: mechanisms of photoprotection and acclimation. A review. Imran Khan, et al. Front Plant Sci. 2025;16(NA). PMC11986725, F3

Anthocyanin biosynthesis pathway in plants. This diagram illustrates the enzymatic steps involved in the biosynthesis of anthocyanin. Highlighting the key enzymes and their respective positions in the pathway. PAL, phenylalanine ammonia-lyase; C4H, cinnamate 4-hydroxylase; 4CL, 4-coumarate CoA ligase; CHS, chalcone synthase; CHI, chalcone isomerase; F3H, flavanone 3-hydroxylase; F3′H, flavonoid 3 hydroxylase; F3′5′H, flavonoid 3,5 hydroxylase; FLS, flavonol synthase; DFR, dihydroflavonol 4-reductase; ANS, anthocyanidin synthase; UFGT, UDP-galactose flavonoid 3-O-galactosyltransferase; The pathway is divided into different branches, each leading to the synthesis of anthocyanin biosynthesis

Automatic matches of the figure's words to Homo sapiens gene names (unchecked): PAM, LRIT1, SHCBP1, LYST, PTPRF
